Text mining of the figure suggests these Homo sapiens genes: LIPT1, LIAS, NFU1, BOLA3, IBA57, LIPT2

Caption: Possible pathways for lipoic acid attachment to mitochondrial α-ketodehydrogenase apoenzymes. AMP-activated forms of free lipoic acid could be a source of direct lipoylation via LIPT1 (the “lipoic acid salvage pathway”). This mechanism is at odds with some data in mice and yeast, yet it may account for apparent compensatory effects observed in the human disorders (see text). Another mechanism proposed in yeasts [] may involve the H protein of the glycine cleavage system as a donor of lipoyl redidues to the other complexes via LIPT1. In this case, the de novo pathway involving LIPT2 and LIAS would act only on the H protein. This partly accounts for the different amino acid profiles observed in patients. The action of LIPT1 on BCKDH may be more complex than for other dehydrogenases (see text).
Paper: Mutations in human lipoyltransferase gene LIPT1 cause a Leigh disease with secondary deficiency for pyruvate and alpha-ketoglutarate dehydrogenase. Yohan Soreze, et al. Orphanet J Rare Dis. 2013;8:192-192. PMC3905285, F4
Pathway figure: Possible pathways for lipoic acid attachment to mitochondrial Alpha-ketodehydrogenase apoenzymes
